Vidarabine (JAN)
KEGG drug D06298
Also called: Vidarabine anhydrous; ARA-A; Armes (TN)

Properties:
* Formula: C10H13N5O4
* Exact mass: 267.0968
* Mol weight: 267.24

Efficacy:
* Antiviral, DNA polymerase inhibitor

Targets:
* Herpesvirus DNA polymerase

Pathways of the targets:
* Viral replication (ko03240)

Interactions:
* Drug interaction

Class:
* Antiviral
* DG01440  Arabinofuranosyl type antiviral
* DG02840  Anti-herpesvirus agent

Classification:
* Anatomical Therapeutic Chemical (ATC) classification > J ANTIINFECTIVES FOR SYSTEMIC USE > J05 ANTIVIRALS FOR SYSTEMIC USE > J05A DIRECT ACTING ANTIVIRALS > J05AB Nucleosides and nucleotides excl. reverse transcriptase inhibitors > J05AB03 Vidarabine
* Anatomical Therapeutic Chemical (ATC) classification > S SENSORY ORGANS > S01 OPHTHALMOLOGICALS > S01A ANTIINFECTIVES > S01AD Antivirals > S01AD06 Vidarabine
* Therapeutic category of drugs in Japan > 6  Agents against pathologic organisms and parasites > 62  Chemotherapeutics > 625  Antivirals > 6250  Antivirals
* Classification of Japanese OTC drugs > Agents for integumentary system > 91 Antivirals
* Risk category of Japanese OTC drugs > First-class OTC drugs > Inorganic and organic chemicals > Vidarabine
* Drug groups > Antiviral > DG01440  Arabinofuranosyl type antiviral > DG00645  Vidarabine
* Drug groups > Antiviral > DG02840  Anti-herpesvirus agent > DG00645  Vidarabine
* Drug classes > Antiviral > DG02840  Anti-herpesvirus agent
* Antimicrobials > Antivirals > Genome replication inhibitor > Herpesvirus DNA polymerase inhibitor
* Rx-to-OTC switch list in Japan [br08314.html]

Comment:
* Arabinofuranosyl derivative
* Therapeutic category: 6250
* ATC code: J05AB03 S01AD06
* Chemical structure group: DG00645
* Product (DG00645): D06298<JP>

Cross-references:
* CAS: 5536-17-4
* PubChem: 47207955
* PDB-CCD: RAB[PDBj]
* LigandBox: D06298
* NIKKAJI: J3.415K
